Organism: Homo sapiens

Regulation collected from pathway and interaction resources:
1. E2F4 (Transcription factor E2F4) regulates transcription of [this gene product] [HTRIdb; PMID 17531812]
2. FOXP3 (Forkhead box protein P3) regulates transcription of [this gene product] [HTRIdb; PMID 20554955]
3. Binding partners, no direction known: CD207 [HINT, HuRI, IntAct; PMID 25910212, 32296183]; FRMD8 [HuRI, IntAct; PMID 25416956, 32296183]; [this gene product] [HuRI, IntAct; PMID 25416956, 32296183]; PAEP [HuRI, IntAct; PMID 25416956, 29892012, 31515488, 32296183]; TMEM43 [HINT, HuRI, IntAct; PMID 26871637, 32296183]

Intercellular roles and location: intracellular, transmembrane, transmembrane predicted

Target: GRAMD2B
Identifier: Q96HH9
Protein name: GRAM domain-containing protein 2B